An enzyme

## Reaction
* N,N-dimethylaniline + NADPH + H+ + O2 = N,N-dimethylaniline N-oxide + NADP+ + H2O

## Reactions in KEGG
* 1-Methyl-4-phenyl-1,2,3,6-tetrahydropyridine + NADPH + H+ + Oxygen <=> 1-Methyl-4-phenyl-1,2,3,6-tetrahydropyridine N-oxide + NADP+ + H2O (R04523)
* Tamoxifen + Oxygen + NADPH + H+ <=> Tamoxifen N-oxide + NADP+ + H2O (R08266)
* N,N-Dimethylaniline + Oxygen + NADPH + H+ <=> N,N-Dimethylaniline N-oxide + NADP+ + H2O (R03344)

## Substrates
* N,N-dimethylaniline; NADPH; H+; O2

## Products
* N,N-dimethylaniline N-oxide; NADP+; H2O

## Pathways
* Drug metabolism - cytochrome P450 (map00982)

This enzyme is flavin-containing monooxygenase.
EC 1.14.13.8
Class: Oxidoreductases > Acting on paired donors, with incorporation or reduction of molecular oxygen > With NADH or NADPH as one donor, and incorporation of one atom of oxygen into the other donor
Systematic name: N,N-dimethylaniline,NADPH:oxygen oxidoreductase (N-oxide-forming)
Also called: dimethylaniline oxidase; dimethylaniline N-oxidase; FAD-containing monooxygenase; N,N-dimethylaniline monooxygenase; DMA oxidase; flavin mixed function oxidase; Ziegler's enzyme; mixed-function amine oxidase; FMO; FMO-I; FMO-II; FMO1; FMO2; FMO3; FMO4; FMO5; flavin monooxygenase; methylphenyltetrahydropyridine N-monooxygenase; 1-methyl-4-phenyl-1,2,3,6-tetrahydropyridine:oxygen N-oxidoreductase; dimethylaniline monooxygenase (N-oxide-forming)

## Comment
* A flavoprotein. A broad spectrum monooxygenase that accepts substrates as diverse as hydrazines, phosphines, boron-containing compounds, sulfides, selenides, iodide, as well as primary, secondary and tertiary amines [3,4]. This enzyme is distinct from other monooxygenases in that the enzyme forms a relatively stable hydroperoxy flavin intermediate [4,5]. This microsomal enzyme generally converts nucleophilic heteroatom-containing chemicals and drugs into harmless, readily excreted metabolites. For example, N-oxygenation is largely responsible for the detoxification of the dopaminergic neurotoxin 1-methyl-4-phenyl-1,2,3,6-tetrahydropyridine (MPTP) [2,6]

## Orthologs
* dimethylaniline monooxygenase (N-oxide forming) / hypotaurine monooxygenase (FMO, K00485): human 101060372, FMO1, FMO2, FMO3, FMO4, FMO5; Arabidopsis FMO1, AT5G45180

## History
* EC 1.14.13.8 created 1972 (EC 1.13.12.11 created 1992, part-incorporated 2006), modified 2006

## References
* Ziegler DM and Pettit FH. Microsomal oxidases. I. The isolation and dialkylarylamine oxygenase activity of pork liver microsomes. Biochemistry 5:2932-8 (1966) PMID:4381353
* Chiba K et al. Characterization of hepatic microsomal metabolism as an in vivo detoxication pathway of 1-methyl-4-phenyl-1,2,3,6-tetrahydropyridine in mice. J Pharmacol Exp Ther 246:1108-15 (1988) PMID:3262153
* Cashman JR. Structural and catalytic properties of the mammalian flavin-containing monooxygenase. Chem Res Toxicol 8:165-181 (1995)
* Cashman JR and Zhang J. Human flavin-containing monooxygenases. Annu Rev Pharmacol Toxicol 46:65-100 (2006) PMID:16402899
* Jones KC and Ballou DP. Reactions of the 4a-hydroperoxide of liver microsomal flavin-containing monooxygenase with nucleophilic and electrophilic substrates. J Biol Chem 261:2553-9 (1986) PMID:3949735
* Chiba K et al. N-oxygenation of 1-methyl-4-phenyl-1,2,3,6-tetrahydropyridine by the rat liver flavin-containing monooxygenase expressed in yeast cells. Eur J Pharmacol 293:97-100 (1995) PMID:7672012
